FIGNL1: pathway-derived functional interactions
Reactome functional interaction network. Organism: Homo sapiens.

- FIGNL1 is functionally linked, without direction, to [same complex, same reaction, shared input] ATM, BARD1, BLM, BRCA1, BRCA2, BRIP1, DNA2, EXO1, FIRRM, KAT5, MRE11, NBN, PALB2, RAD50, RAD51, RAD51AP1, RAD51B, RAD51C, RAD51D, RBBP8, RMI1, RMI2, SEM1, SPIDR, TOP3A, WRN, XRCC2, XRCC3.
- FIGNL1 is functionally linked, without direction, to [same complex, shared input] DMC1.